Manganese Compounds
Rattus norvegicus, Comparative Toxicogenomics Database, MeSH D017895

Manganese Compounds results in increased cleavage of protein:
- Becn1, Prkd1 (PMID 21856324)

Manganese Compounds results in increased expression of protein:
- Sod2 (PMID 15922012)
- Tf (PMID 21856324)

Manganese Compounds results in decreased expression of protein:
- Sod1 (PMID 15922012)

Interactions in context:
- benzyloxycarbonyl-valyl-alanyl-aspartic acid analog inhibits the reaction [Manganese Compounds results in increased cleavage of and results in increased activity of CASP3 protein] (PMID 21856324)
- Manganese Compounds results in increased cleavage of and results in increased activity of CASP3 protein (PMID 21856324)
- benzoylcarbonyl-aspartyl-glutamyl-valyl-aspartyl-fluoromethyl ketone inhibits the reaction [Manganese Compounds results in increased cleavage of and results in increased activity of PRKD1 protein] (PMID 21856324)
- benzyloxycarbonyl-valyl-alanyl-aspartic acid analog inhibits the reaction [Manganese Compounds results in increased cleavage of and results in increased activity of PRKD1 protein] (PMID 21856324)
- Manganese Compounds results in increased phosphorylation of and results in increased activity of PRKD1 protein (PMID 21856324)
